MINPP1: pathway-derived functional interactions
Reactome functional interaction network. Organism: Homo sapiens.

- MINPP1 is acted on by [expression control] GATA1.